Reactions and enzymes of one metabolic pathway
-  (EC 1.14.14): (+)-costunolide (12,6alpha) + reduced [NADPH-hemoprotein reductase] + dioxygen = parthenolide + oxidized [NADPH-hemoprotein reductase] + H2O
   note: natural substrates, generic, protein
   ids: MetaCyc RXN-15531
-  (EC 1.14.14): (+)-costunolide (12,6alpha) + reduced [NADPH-hemoprotein reductase] + dioxygen = 3beta-hydroxycostunolide + oxidized [NADPH-hemoprotein reductase] + H2O
   note: natural substrates, generic, protein
   ids: MetaCyc RXN-15533
-  (EC 1.14.14): parthenolide + reduced [NADPH-hemoprotein reductase] + dioxygen = 3beta-hydroxyparthenolide + oxidized [NADPH-hemoprotein reductase] + H2O
   note: natural substrates, generic, protein
   ids: MetaCyc RXN-15532
Gene names in square brackets are Swiss-Prot proteins with that EC number.

Pathway: 3beta-hydroxysesquiterpene lactone biosynthesis (MetaCyc pathway; reactions matched in BKMS-react)